# Pdlim5 (PDZ and LIM domain 5)

Organism: Mus musculus
Source: PhosphoSitePlus regulatory sites

Modified sites with a known effect (1):
- S177 phosphorylation: TPLHLSAsGLHVSAN | function: molecular association, regulation | process: cytoskeletal reorganization; cell motility, inhibited | protein binding: ARHGEF6 (disrupted) | note: attenuates lamellipodia formation; decrease lamellipodia formation | PMID 25635515; 34368251

Protein type: Adaptor/scaffold
UniProt: Q8CI51
